One subsystem of iECSP_1301, a genome-scale metabolic model of Escherichia coli O157:H7 str. TW14359: 22 reactions and 32 genes.

- D-Glycerate 2-phosphate <=> H2O + Phosphoenolpyruvate in the cytosol. Enolase (EC 4.2.1.11), encoded by eno [ECSP_3731].
- ADP + H+ + Phosphoenolpyruvate => ATP + Pyruvate in the cytosol. Pyruvate kinase (EC 2.7.1.40), encoded by pykA [ECSP_2428] or pykF [ECSP_2243].
- CoA + NAD+ + Pyruvate => Acetyl-CoA + CO2 + NADH in the cytosol. Pyruvate dehydrogenase (EC 1.8.1.4, 1.2.1.51, 1.2.4.1, 2.3.1.12), encoded by aceE [ECSP_0115] and aceF [ECSP_0116] and lpd [ECSP_0117].
- ATP + H2O + Pyruvate => AMP + 2 H+ + Phosphoenolpyruvate + Phosphate in the cytosol. Phosphoenolpyruvate synthase (EC 2.7.9.2), encoded by pps [ECSP_2269].
- D-Glucose 1-phosphate + H2O => D-Glucose + Phosphate in the periplasm. Glucose-1-phosphatase (EC 3.1.3.10), encoded by agp [ECSP_1172].
- D-Glycerate 2-phosphate <=> 3-Phospho-D-glycerate in the cytosol. Phosphoglycerate mutase (EC 5.4.2.1, 5.4.2.11, 5.4.2.12), encoded by gpmI [ECSP_4609] or ytjC [ECSP_5478] or gpmA [ECSP_0807].
- 3-Phospho-D-glycerate + ATP <=> 3-Phospho-D-glyceroyl phosphate + ADP in the cytosol. Phosphoglycerate kinase (EC 2.7.2.3), encoded by pgk [ECSP_3892].
- Glyceraldehyde 3-phosphate + NAD+ + Phosphate <=> 3-Phospho-D-glyceroyl phosphate + H+ + NADH in the cytosol. Glyceraldehyde-3-phosphate dehydrogenase (EC 1.2.1.12, 1.2.1.59), encoded by gapA [ECSP_2351].
- D-Fructose 6-phosphate <=> Dihydroxyacetone + Glyceraldehyde 3-phosphate in the cytosol. Fructose 6-phosphate aldolase (EC 4.1.2), encoded by fsaA [ECSP_0923] or fsaB [ECSP_5016].
- D-Fructose 1,6-bisphosphate <=> Dihydroxyacetone phosphate + Glyceraldehyde 3-phosphate in the cytosol. Fructose-bisphosphate aldolase (EC 4.1.2.13), encoded by fbaB [ECSP_2892] or ydjI [ECSP_2345] or fbaA [ECSP_3891].
- Dihydroxyacetone phosphate <=> Glyceraldehyde 3-phosphate in the cytosol. Triose-phosphate isomerase (EC 5.3.1.1), encoded by tpiA [ECSP_4982].
- D-Fructose 1,6-bisphosphate + H2O => D-Fructose 6-phosphate + Phosphate in the cytosol. Fructose-bisphosphatase (EC 3.1.3.11), encoded by glpX [ECSP_4988] or fbp [ECSP_5332] or yggF [ECSP_3901].
- ATP + D-Fructose 6-phosphate => ADP + D-Fructose 1,6-bisphosphate + H+ in the cytosol. Phosphofructokinase (EC 2.7.1.11), encoded by pfkA [ECSP_4978] or pfkB [ECSP_2291].
- D-Glucose 6-phosphate <=> D-Fructose 6-phosphate in the cytosol. Glucose-6-phosphate isomerase (EC 5.3.1.9), encoded by pgi [ECSP_5101].
- D-Glucose 6-phosphate + H2O => D-Glucose + Phosphate in the cytosol. Glucose-6-phosphate phosphatase (EC 3.1.3.9, 3.1.3.58), encoded by ybiV [ECSP_0920].
- ATP + D-Glucose => ADP + D-Glucose 6-phosphate + H+ in the cytosol. Hexokinase (D-glucose:ATP) (EC 2.7.1.1, 2.7.1.2), encoded by glk [ECSP_3338].
- Glycogen => Branching glycogen in the cytosol. 1,4-alpha-glucan branching enzyme (glycogen -> bglycogen) (EC 2.4.1.18), encoded by glgB [ECSP_4386].
- Branching glycogen + Phosphate => D-Glucose 1-phosphate in the cytosol. Glycogen phosphorylase (EC 2.4.1.1), encoded by malP [ECSP_4367].
- ATP + D-Glucose 1-phosphate + H+ => ADPglucose + Diphosphate in the cytosol. Glucose-1-phosphate adenylyltransferase (EC 2.7.7.27), encoded by glgC [ECSP_4384].
- ADPglucose => ADP + Glycogen + H+ in the cytosol. Glycogen synthase (ADPGlc) (EC 2.4.1.21), encoded by glgA [ECSP_4383].
- Glycogen + Phosphate => D-Glucose 1-phosphate in the cytosol. Glycogen phosphorylase, encoded by malP [ECSP_4367].
- Branching glycogen => Glycogen in the cytosol. Glycogen debranching enzyme (bglycogen -> glycogen) (EC 2.4.1.18), encoded by glgX [ECSP_4385].

Subsystem: Glycolysis/Gluconeogenesis